Candidate Homo sapiens genes, from OCR of the figure and alias matching: TGFB1, TGFB3, GCH1, NFKB1, TGFB2

Caption: Major pathways by which BH4 deficiency-mediated fibrosis manifests following IR. BH4, tetrahydrobiopterin; IR, Ionizing radiation
Paper: Modulation of Radiation Response by the Tetrahydrobiopterin Pathway. Rupak Pathak, et al. Antioxidants (Basel). 2015 Mar;4(1):68-81. PMC4665563, F1
Pathway figure: Major pathways by which BH4 deficiency-mediated fibrosis manifests following IR
